TIGD1: innate immunity interactions
Curated in InnateDB. Organism: Homo sapiens.

- APP physically associates with TIGD1 (physical association). protein array, PMID 21832049